Pathway: glycolysis
Organism: Clostridium botulinum (strain Okra / Type B1)

Class: Carbohydrate degradation

Sub-pathway: D-glyceraldehyde 3-phosphate and glycerone phosphate from D-glucose
Step 2 of 4: Glucose-6-phosphate isomerase, gene pgi (CLD_1244), UniProt B1ING9, EC 5.3.1.9
  alpha-D-glucose 6-phosphate = beta-D-fructose 6-phosphate [RHEA:11816]
  Location: Cytoplasm
  Function: Catalyzes the reversible isomerization of glucose-6-phosphate to fructose-6-phosphate.
  Evidence for the pathway: by sequence model
Step 3 of 4: ATP-dependent 6-phosphofructokinase, gene pfkA (CLD_1135), UniProt B1IFV9, EC 2.7.1.11
  beta-D-fructose 6-phosphate + ATP = beta-D-fructose 1,6-bisphosphate + ADP + H(+) [RHEA:16109]
  Cofactors: Mg(2+)
  Regulation: Allosterically activated by ADP and other diphosphonucleosides, and allosterically inhibited by phosphoenolpyruvate.
  Location: Cytoplasm
  Function: Catalyzes the phosphorylation of D-fructose 6-phosphate to fructose 1,6-bisphosphate by ATP, the first committing step of glycolysis.
  Evidence for the pathway: by sequence model

Sub-pathway: D-glyceraldehyde 3-phosphate from glycerone phosphate
Step 1 of 1: Triosephosphate isomerase, gene tpiA (CLD_0547), UniProt B1IDB7, EC 5.3.1.1
  D-glyceraldehyde 3-phosphate = dihydroxyacetone phosphate [RHEA:18585]
  Location: Cytoplasm
  Evidence for the pathway: by sequence model

Sub-pathway: pyruvate from D-glyceraldehyde 3-phosphate
Step 2 of 5: Phosphoglycerate kinase, gene pgk (CLD_0548), UniProt B1IDB6, EC 2.7.2.3
  (2R)-3-phosphoglycerate + ATP = (2R)-3-phospho-glyceroyl phosphate + ADP [RHEA:14801]
  Location: Cytoplasm
  Evidence for the pathway: by sequence model
Step 4 of 5: Enolase, gene eno (CLD_0545), UniProt B1IDB9, EC 4.2.1.11
  (2R)-2-phosphoglycerate = phosphoenolpyruvate + H2O [RHEA:10164]
  Cofactors: Mg(2+)
  Location: Cytoplasm. Secreted. Cell surface
  Function: Catalyzes the reversible conversion of 2-phosphoglycerate (2-PG) into phosphoenolpyruvate (PEP). It is essential for the degradation of carbohydrates via glycolysis.
  Evidence for the pathway: by sequence model
